Automatic matches of the figure's words to Homo sapiens gene names (unchecked): HULC, MIR15A, ATG3, PTEN, HRAS, SIRT1

Caption: The schematic illustrates a model of Long noncoding RNA HULC promotes liver cancer cell growth by inhibition of PTEN via autophagy cooperation to miR15a. HULC decreases mature miR15a and inhibits P62 expression. Furthermore, HULC overexpression increased the expression of LC3I and LC3II (a autophagy marker) dependent on sirt1 (a deacetylase) Notably, HULC enhanced the interplay between LC3 and ATG3.Furthermore, HULC also increased the expression of becline-1(autophagy related gene). Therefore, HULC increased the cellular autophagy by activating sirt1, specifically, under starvation. Furthermore, HULC reduced the expression of PTEN, β-catenin and increased the expression of SAPK/JUNK,PKM2,CDK2, NOTCH1,C-Jun in Hep3B cells. Strikingly, HULC inhibited PTEN through ubiquitin–proteasome system mediated by autophagy-P62. Therefore, HULC activates AKT-PI3K-mTOR pathway via PTEN reduction in liver cancer cells
Paper: Long noncoding RNA HULC accelerates liver cancer by inhibiting PTEN via autophagy cooperation to miR15a. Xiaoru Xin, et al. Mol Cancer. 2018;17:94. PMC5998602, F10
Pathway figure: The schematic illustrates a model of Long noncoding RNA HULC promotes liver cancer cell growth by inhibition of PTEN via autophagy cooperation to miR15a
